Organism: Homo sapiens

Regulation collected from pathway and interaction resources:
Signalling regulators without a cited paper, each inhibits [this gene product]: SERPINE2 [Wang]
SREBF2 (Sterol regulatory element-binding protein 2) induces transcription of [this gene product] [ExTRI, GEREDB, NTNU.Curated, TRRUST, DoRothEA confidence D; PMID 16541421, 16806080]
SNAI2 (Zinc finger protein SNAI2) represses transcription of [this gene product] [ExTRI, GEREDB, NTNU.Curated; PMID 16541421]
Binding partners, no direction known: ATF7IP [HPRD, SPIKE; PMID 15231748]

Intercellular roles and location: cell surface, cell surface enzyme, cell surface peptidase, extracellular, intracellular, plasma membrane, plasma membrane transmembrane, receptor, secreted, secreted enzyme, secreted peptidase, transmembrane, transmembrane predicted

Target: PRSS8
Identifier: Q16651
Protein name: Prostasin